LPS core biosynthesis in Actinobacillus succinogenes (strain ATCC 55618 / DSM 22257 / CCUG 43843 / 130Z)

Class: Bacterial outer membrane biogenesis

Member: 3-deoxy-D-manno-octulosonic acid kinase, gene kdkA (Asuc_1985), UniProt A6VQT5, EC 2.7.1.166
  an alpha-Kdo-(2->6)-lipid IVA + ATP = a 4-O-phospho-alpha-Kdo-(2->6)-lipid IVA + ADP + H(+) [RHEA:74271]
  Location: Cell inner membrane; Peripheral membrane protein; Cytoplasmic side
  Function: Catalyzes the ATP-dependent phosphorylation of the 3-deoxy-D-manno-octulosonic acid (Kdo) residue in Kdo-lipid IV(A) at the 4-OH position.
  Evidence for the pathway: by sequence model
